# GLIS3-SUFU complex

Organism: Homo sapiens
Source: CORUM
Cell line: HEK293 cells
Purification: coimmunoprecipitation
Reference: PMID 21543335

Subunits (2):
- GLIS3 (GLIS family zinc finger 3): Zinc finger protein GLIS3
- SUFU (SUFU negative regulator of hedgehog signaling): Suppressor of fused homolog

Functions: nucleus; DNA-templated transcription
